MNXR197472: RXN-13564.c

Reaction: L-hydroxyarginine + NADP(+) + H2O = O2 + NADPH + L-arginine
Mass and charge balanced.
Compounds:
- L-hydroxyarginine (MNXM1371097; seedM:cpd23915), C6H14N4O3, charge 0, SMILES NC(N=O)NCCC[C@H]([NH3+])C(=O)[O-]
- NADP(+) (MNXM5; chebi:58349), C21H25N7O17P3, charge -3, SMILES NC(=O)C1=CC=C[N+]([C@@H]2O[C@H](COP(=O)([O-])OP(=O)([O-])OC[C@H]3O[C@@H](N4C=NC5=C4N=CN=C5N)[C@H](OP(=O)([O-])[O-])[C@@H]3O)[C@@H](O)[C@H]2O)=C1
- H2O (WATER; mnx:WATER), H2O, charge 0, SMILES [H]O[H]
- O2 (MNXM735438; chebi:15379), O2, charge 0, SMILES O=O
- NADPH (MNXM738702; chebi:57783), C21H26N7O17P3, charge -4, SMILES NC(=O)C1=CN([C@@H]2O[C@H](COP(=O)([O-])OP(=O)([O-])OC[C@H]3O[C@@H](N4C=NC5=C4N=CN=C5N)[C@H](OP(=O)([O-])[O-])[C@@H]3O)[C@@H](O)[C@H]2O)C=CC1
- L-arginine (MNXM739527; chebi:32682), C6H15N4O2, charge 1, SMILES NC(=[NH2+])NCCC[C@H]([NH3+])C(=O)[O-]

The same reaction in each source database:
- ModelSEED rxn37733 (RXN-13564.c): 2 NADPH + 2 O2 + 2 L-Arginine + 2 H+ = 2 H2O + 2 NADP + 2 L-hydroxyarginine
